Relations of Homo sapiens MIR1257 in Comparative Toxicogenomics Database, through Pathway Commons

MIR1257 is affected by Silver [PMID 24974767]; sodium arsenite [PMID 34032870].